AARS2: innate immunity interactions
Curated in InnateDB. Organism: Homo sapiens.

- ZNRF1 interacts with AARS2 (physical association). anti tag coimmunoprecipitation, epithelial cell, embryonic kidney cell line, PMID 26186194